# XPA
Type: protein
Organism: Homo sapiens
Identifier: P23025
Protein name: DNA repair protein complementing XP-A cells

Curated causal relations that act on it:
1. RAD23B (Lysine-specific demethylase RAD23B) up-regulates the activity of XPA by binding.
  Evidence (PMID 24086043): GG-NER is initiated by the GG-NER specific factor XPC-RAD23B, in some cases with the help of UV-DDB (UV-damaged DNA-binding protein). TC-NER is initiated by RNA polymerase stalled at a lesion with the help of TC-NER specific factors CSA, CSB, and XAB2. Both pathways require the core NER factors to complete the excision process The core NER dual incision reaction has been reconstituted in vitro with purified factors using XPC-RAD23B, TFIIH, XPA, RPA, XPG, and ERCC1-XPF (Aboussekhra et al. 1995; Mu et al. 1995; Araujo et al. 2000). The core NER dual incision reaction has been reconstituted in vitro with purified factors using XPC-RAD23B, TFIIH, XPA, RPA, XPG, and ERCC1-XPF (Aboussekhra et al. 1995; Mu et al. 1995; Araujo et al. 2000). Functional studies revealed that XPC-RAD23B is the initial damage recognition factor in this system, as the presence of XPC-RAD23B is required for assembly of the other core NER factors and progression through the NER pathway both in vitro and in vivo
2. SIRT1 (NAD-dependent protein deacetylase sirtuin-1) up-regulates the activity of XPA by deacetylation at Lys215 (QENREKMkQKKFDKK), Lys63 (TGGMANVkAAPKIID), Lys67 (ANVKAAPkIIDTGGG).
  Evidence (PMID 30327428; Homo sapiens): SIRT1 deacetylates XPA at residues K63, K67, and K215 to promote interactions with ATR
3. ATR (Serine/threonine-protein kinase ATR) up-regulates the activity of XPA by phosphorylation at Ser196 (RSLEVWGsQEALEEA), Ser173 (VKKNPHHsQWGDMKL).
  Evidence (PMID 30327428; Homo sapiens): ATR mediated phosphorylation of XPA on S196 enhances cAMP-mediated optimization of NER, and is promoted by SIRT1-mediated deacetylation of XPA on K63, K67 and K215.
  Evidence (PMID 16540648; Homo sapiens, A-549 cell): Defects in ATR-dependent XPA phosphorylation increases the cell sensitivity to UV irradiation.   The XPA-deficient cells complemented with XPA-S196A mutant, in which Ser196 was substituted with an alanine, displayed significantly higher UV sensitivity compared with the XPA cells complemented with wild-type XPA. Moreover, substitution of Ser196 with aspartic acid for mimicking the phosphorylation of XPA increased the cell survival to UV irradiation.
4. ATR (Serine/threonine-protein kinase ATR) up-regulates XPA by phosphorylation at Ser196 (RSLEVWGsQEALEEA).
  Evidence (PMID 16540648; Homo sapiens): Atr was the major kinase responsible for the cellular phosphorylation of xpa following uv irradiation / we propose that the phosphorylation of xpa by atr checkpoint may positively regulate ner activity and thus may facilitate the cells to recover from ner-related dna damages.
  Evidence (PMID 23178497; Homo sapiens): Atr phosphorylates xpa. at serine 196. Atr-mediated xpa phosphorylation enhances xpa stability by inhibiting herc2-mediated ubiquitination and subsequent degradation.
5. HERC2 (E3 ubiquitin-protein ligase HERC2) down-regulates XPA by ubiquitination.
  Evidence (PMID 20304803; Homo sapiens): Herc2 may ubiquitinate xpa and thus target it for proteolytic degradation
6. ATM (Serine-protein kinase ATM) acts, with unknown effect, on XPA by phosphorylation at Ser196 (RSLEVWGsQEALEEA), Ser173 (VKKNPHHsQWGDMKL).
  Evidence (PMID 16540648; in vitro): Kinase phosphorylation assays were done with synthesized short peptides (20-mer) with the sequences at Ser173 and Ser196 of XPA, respectively. Both peptides seemed to be good substrates for DNA-PK, ATR ( Fig. 2D), and ATM (data not shown).